A compound

## Properties
* Formula: C23H24N4O9
* Exact mass: 500.1543
* Mol weight: 500.46

## Reactions
* S-Adenosyl-L-methionine + Nocardicin E <=> 5'-Methylthioadenosine + this compound (R03072, EC 2.5.1.38)
* this compound <=> Nocardicin A (R03073, EC 5.1.1.14)

## Pathways
* Monobactam biosynthesis (map00261)
* Metabolic pathways (map01100)
* Biosynthesis of secondary metabolites (map01110)

## Modules
* Nocardicin A biosynthesis, L-pHPG + arginine + serine => nocardicin A (M00736)

The compound described above: Isonocardicin A
KEGG compound C00927
Also called: 1-Azetidineacetic acid

## Cross-references
* PubChem: 4180
* ChEBI: 16483
* NIKKAJI: J2.731.006K
